RHEA:54852: heptan-4-one + NADPH + O2 + H(+) = propyl butanoate + NADP(+) + H2O

Participants:
- heptan-4-one [4-heptanone]: CHEBI:89484; formula C7H14O, charge 0; SMILES CCCC(=O)CCC
- NADPH [NADPH(4−)]: CHEBI:57783; formula C21H26N7O17P3, charge -4; SMILES NC(=O)C1=CN([C@@H]2O[C@H](COP(=O)([O-])OP(=O)([O-])OC[C@H]3O[C@@H](n4cnc5c(N)ncnc54)[C@H](OP(=O)([O-])[O-])[C@@H]3O)[C@@H](O)[C@H]2O)C=CC1
- O2 [dioxygen]: CHEBI:15379; formula O2, charge 0; SMILES O=O
- H(+) [hydron]: CHEBI:15378; formula H, charge 1; SMILES [H+]
- propyl butanoate [propyl butyrate]: CHEBI:89719; formula C7H14O2, charge 0; SMILES CCCOC(=O)CCC
- NADP(+) [NADP(3−)]: CHEBI:58349; formula C21H25N7O17P3, charge -3; SMILES NC(=O)c1ccc[n+]([C@@H]2O[C@H](COP(=O)([O-])OP(=O)([O-])OC[C@H]3O[C@@H](n4cnc5c(N)ncnc54)[C@H](OP(=O)([O-])[O-])[C@@H]3O)[C@@H](O)[C@H]2O)c1
- H2O [water]: CHEBI:15377; formula H2O, charge 0; SMILES O
Reaction SMILES (left to right): CCCC(=O)CCC.NC(=O)C1=CN([C@@H]2O[C@H](COP(=O)([O-])OP(=O)([O-])OC[C@H]3O[C@@H](N4C=NC5=C4N=CN=C5N)[C@H](OP(=O)([O-])[O-])[C@@H]3O)[C@@H](O)[C@H]2O)C=CC1.O=O.[H+]>>CCCOC(=O)CCC.NC(=O)C1=CC=C[N+]([C@@H]2O[C@H](COP(=O)([O-])OP(=O)([O-])OC[C@H]3O[C@@H](N4C=NC5=C4N=CN=C5N)[C@H](OP(=O)([O-])[O-])[C@@H]3O)[C@@H](O)[C@H]2O)=C1.[H]O[H]
Status: approved, chemically balanced.

Enzymes curated in Swiss-Prot (5 proteins, 5 organisms):
- Homo sapiens (Human): FMO5, Flavin-containing monooxygenase 5 (P49326; physiological direction left-to-right; experimental; PMID:26771671)
- Cavia porcellus (Guinea pig): FMO5, Flavin-containing monooxygenase 5 (P49109; physiological direction left-to-right; by similarity)
- Mus musculus (Mouse): Fmo5, Flavin-containing monooxygenase 5 (P97872; physiological direction left-to-right; by similarity)
- Oryctolagus cuniculus (Rabbit): FMO5, Flavin-containing monooxygenase 5 (Q04799; physiological direction left-to-right; by similarity)
- Rattus norvegicus (Rat): Fmo5, Flavin-containing monooxygenase 5 (Q8K4C0; physiological direction left-to-right; by similarity)

Literature: PMID:26771671
